The Type 10 Protein Secretion System (T10SS) Family (TC 1.A.136)

Transporter Classification Database family. Class 1: Channels/Pores; subclass 1.A: α-Type Channels.

The Type 10 Protein Secretion System (T10SS) Family

Gram-negative bacteria have evolved numerous pathways to secrete proteins across their complex cell envelopes. Palmer et al. 2021 described a protein secretion system that uses a holin membrane protein in tandem with a cell wall-editing enzyme to mediate the secretion of substrate proteins from the periplasm (or cytoplasm?) to the cell exterior. The identity of the cell wall-editing enzymes involved was found to vary across biological systems. For instance, the chitinase secretion pathway of Serratia marcescens uses an endopeptidase to facilitate secretion, whereas the secretion of Typhoid toxin in Salmonella enterica serovar Typhi relies on a muramidase. Various families of holins are also predicted to be involved. Genomic analysis indicates that this pathway is conserved and implicated in the secretion of hydrolytic enzymes and toxins for a range of bacteria. The pairing of holins from different families with various types of peptidoglycan hydrolases suggests that this secretion pathway evolved multiple times. Palmer et al. 2021 suggested that the complementary bodies of evidence presented are sufficient to propose that the pathway be named the Type 10 Secretion System (TXSS). Chitinase A, a tightly regulated virulence factor of Salmonella enterica serovar Typhimurium, is actively secreted by a Type 10 Secretion System (Krone et al. 2023).

High level expression of the hol gene causes the holin to outnumber the anti-holin and thus oligomerize to form a pore exposing the endolysin proteins to the PG layer, which is then degraded. The spanins then reach across the divide fusing the IM and OM. (B) Chitinases are transported into the periplasm via Sec or an undiscovered route. ChiX (a chitinase) is targeted to the periplasm via ChiW. ChiX nibbles the crosslinks in a specific area of the PG. ChiY is an inner membrane spanin and ChiZ is an outer membrane spanin anchor the membranes or line a route to the outside during secretion. In S. marcescens DB10, the spanins are not essential for secretion (Hamilton et al., 2014).